Curated lipid reactions of one Mus musculus enzyme (SwissLipids):

1. 2 NADPH + 2 H+ + hexadecanoyl-CoA => 2 NADP+ + hexadecan-1-ol + CoA (RHEA:36316)
2. 2 H+ + 2 NADPH + octadecanoyl-CoA => CoA + 2 NADP+ + octadecan-1-ol (RHEA:36320)

The entry described above is Far2 (Fatty acyl-CoA reductase 2, Q7TNT2), Mus musculus.